# (LAraf)3 (Xyl)5
KEGG glycan G01067

Properties
- Mass: 1074.9
- Composition: (LAraf)3 (Xyl)5

Cross-references
- CCSD
- :
- 19945
- 24518
- 30164
- 30176
- 30198
- GlyTouCan:
- G15450ZD
- JCGGDB:
- JCGG-STR027563
